Pathway: L-proline biosynthesis
Organism: Campylobacter curvus (strain 525.92)

Class: Amino-acid biosynthesis

Sub-pathway: L-glutamate 5-semialdehyde from L-glutamate
Step 2 of 2: Gamma-glutamyl phosphate reductase, gene proA (Ccur92_00850), UniProt A7GVZ7, EC 1.2.1.41
  L-glutamate 5-semialdehyde + phosphate + NADP(+) = L-glutamyl 5-phosphate + NADPH + H(+) [RHEA:19541]
  Location: Cytoplasm
  Evidence for the pathway: by sequence model
